MNXR156852: Exchange of IleAsnHis

Reaction: Isoleucyl-Asparaginyl-Histidine (MNXM744755) [side 1] = Isoleucyl-Asparaginyl-Histidine (MNXM744755) [side 2]
Mass and charge balanced. Transport between compartments.
Compounds:
- Isoleucyl-Asparaginyl-Histidine (MNXM744755; biggM:ileasnhis), C16H26N6O5, charge 0, SMILES CCC(C)[C@@H](N)C(=O)N[C@@H](CC(N)=O)C(=O)N[C@H](CC1=CNC=N1)C(=O)O

The same reaction in each source database:
- BiGG EX_ileasnhis_e (Exchange of IleAsnHis): Isoleucyl-Asparaginyl-Histidine [model boundary] = Isoleucyl-Asparaginyl-Histidine [extracellular]
